alpha-aminophenyl glyoxylate (cpd22254) in ModelSEED biochemistry

formula C8H6NO3, charge -1, mass 165.0; SMILES Nc1ccccc1C(=O)C(=O)[O-]; InChIKey MQMWPBBDMIYYMI-UHFFFAOYSA-M

Synonyms: (2-aminophenyl)(oxo)acetate; alpha-aminophenylglyoxylate; isatinate; o-aminophenylglyoxylate

MetaCyc ALPHA-AMINOPHENYL-GLYOXYLATE; ChEBI 82904

Formed in:
- Anthranilate => alpha-aminophenyl glyoxylate (rxn23883)
Consumed in:
- H+ + alpha-aminophenyl glyoxylate => H2O + Isatin (rxn23882, EC 3.5.2.20)
- H+ + alpha-aminophenyl glyoxylate => CO2 + O-aminobenzaldehyde (rxn60642)